cranial skeletal system development enabled by prdm1a Drer
GO-CAM causal activity model. Organism: Danio rerio.
Gene products: prdm1a

Activities:
1. activity of prdm1a [PMID 38456586]
   is causally upstream of or within cranial skeletal system development [PMID 38456586]